Data on one enzyme class from the literature (BRENDA) (part 1 of 16)
Reaction: Broad proteolytic activity. With small-molecule substrates and inhibitors, the major determinant of specificity is P2, which is preferably Leu, Met > Phe, and not Arg

Enzyme: EC 3.4.22.38: cathepsin K.
Class: Hydrolases > Acting on peptide bonds (peptidases) > Cysteine endopeptidases
Synonyms: Cat K, Cat-K, cath K, cathepsin K, cathepsin O, Cathepsin O2, cathepsin-K, catK, Ctk, CTSK, Human osteoclast cathepsin K, More, OC-2 protein, rhCK
Protein in Homo sapiens: studied in [Bossard 1996, Brömme 1996a, Inaoka 1995, McGrath 1997, Zhao 1997, Schick 1998, Linnevers 1997, Littlewood-Evans 1997, Kafienah 1996, Drake 1996, Thomson 1997, Brömme 1995, Marquis 2001a, Robichaud 2003, Guay 2000, Falgueyret 2001, Billington 2000, Bossard 1999, McGrath 2003, Marquis 2001b, Altmann 2002, Tavares 2004, Hwang 2002, Rapa 2006, Buehling 2004]; studied in [Lindeman 2004, Troen 2004, Ljusberg 2005, Giraudeau 2004, Xiao 2006, Holzer 2005, Palmer 2005, Yamashita 2004, van den Brule 2005, Lecaille 2007, Lecaille 2008, Jaffer 2007, Ruenger 2007, Quintanilla-Dieck 2008, Shinozuka 2006, Palmer 2006, Setti 2006, Adkison 2006, Barrett 2007, Altmann 2007, Dejica 2008, Neidhart 2008, Yang 2008, Zhao 2009, Teno 2008a]; studied in [Irie 2008a, Kim 2008a, Gauthier 2008, Morley 2009, Boyd 2009, Ayesa 2009, Kozloff 2009, Ravikumar 2008, Svelander 2009, Wilson 2009, Teno 2008b, Irie 2008c, Li 2008, O'Shea 2009, Wendling 2008, Aydin 2009, Park 2009, Mikosch 2008, Li 2010, Garg 2009, Desmarais 2009, Rankovic 2010a, Rankovic 2010b, Isabel 2010, Li 2009b]; studied in [Barascuk 2010, Fuller 2010, Stoch 2009, Kometani 2010, Black 2010, Teno 2010, Pan 2010, Quintanilla-Dieck 2009, Golovatch 2009, Broemme 2009, Naumnik 2009, Podgorski 2009, Lewiecki 2009, Yan 2011, Khan 2010, Munoz-Torres 2009, Chappard 2009, Lendeckel 2009, Codriansky 2009, Wilder 2011, Novinec 2010, Borel 2012, Bitu 2013, Novinec 2014b, Kruglyak 2017]; recombinant enzymes, expressed in Sf21 cells, baculovirus-infected, wild-type and mutant enzyme in which Cys139 is changed to Ser [McQueney 1997]; expressed in Sf9 cells with Autographa californica nuclear polyhedrosis virus [Brömme 1996b]; CTSK (P43235) [Wang 2002, Mandelin 2006, Irie 2008b, Tada 2008, Cherney 2011, Sharma 2015, Novinec 2014a, Roy 2012, Law 2019, Hira 2017, Keegan 2016, Petek 2019, Christensen 2015, Gu 2019, Qiu 2016, Mons 2019, Lu 2018]; recombinant [Altmann 2006]; humanized rabbit enzyme is used [Robichaud 2007, Leger 2007]; gene Ctsk [Kleer 2008, Li 2009a]

References:
[Bossard 1996] Bossard, M.J.; Tomaszek, T.A.; Thompson, S.K.; Amegadzie, B.Y.; Hanning, C.R.; Jones, C.J.; Kurdyla, J.T.; McNulty, D.E.; Drake, F.H.; Gowen, M.; Levy, M.A. Proteolytic activity of human osteoclast cathepsin K. Expression, purification, activation and substrate identification (1996), J. Biol. Chem., 271, 12517-12524.
[Brömme 1996a] Brömme, D.; Klaus, J.L.; Okamoto, K.; Rasnik, D.; Palmer, J.T. Peptidyl vinly sulphones: a new class of potent and selective cysteine proteinase inhibitors (1996), Biochem. J., 315, 85-89.
[Inaoka 1995] Inaoka, T.; Bilbe, G.; Ishibashi, O.; Tezuka, K.; Kumegawa, M.; Kokubo, T. Molecular cloning of human cDNA for cathepsin K: novel cysteine proteinase predominantly expressed in bone (1995), Biochem. Biophys. Res. Commun., 206, 89-96.
[McGrath 1997] McGrath, M.E.; Klaus, J.L.; Barnes, M.G.; Brömme, D. Crystal structure of human cathepsin K complexed with a potent inhibitor (1997), Nature Struct. Biol., 4, 105-109.
[Zhao 1997] Zhao, B.; Janson, C.A.; Amegadzie, B.Y.; D'Alessio, K.; Griffin, C.; Hanning, C.R.; Jones, C.; Kurdyla, J.; McQueney, M.; Qiu, X.; Smith, W.W.; Abdel-Meguid, S.S. Crystal structure of human osteoclast cathepsin K complexed with E-64 (1997), Nature Struct. Biol., 4, 109-111.
[Schick 1998] Schick, C.; Pemberton, P.A.; Shi, G.P.; Kamachi, Y.; Cataltepe, S.; Bartuski, A.J.; Gornstein, E.R.; Brömme, D.; Chapman, H.A.; Silverman, G.A. Cross-class inhibition of the cysteine proteinases cathepsins K, L, and S by the serpin squamous cell carcinoma antigen I: a kinetic analysis (1998), Biochemistry, 37, 5258-5266.
[Linnevers 1997] Linnevers, C.J.; McGrath, M.E.; Armstrong, R.; Mistry, F.R.; Barnes, M.G.; Klaus, J.L.; Palmer, J.T.; Katz, B.A.; Brömme, D. Expression of human cathepsin K in Pichia pastoris and preliminary crystallographic studies of an inhibitor complex (1997), Protein Sci., 6, 919-921.
[Littlewood-Evans 1997] Littlewood-Evans, A.J.; Bilbe, G.; Bowler, W.B.; Farley, D.; Wlodarski, B.; Kokubo, T.; Inaoka, T.; Sloane, J.; Evans, D.B.; Gallagher, J.A. The osteoclast-associated protease cathepsin K is expressed in human breast carcinoma (1997), Cancer Res., 57, 5386-5390.
[Kafienah 1996] Kafienah, W.; Brömme, D.; Buttle, D.J.; Croucher, L.J.; Hollander, A.P. Human cathepsin K cleaves native type I and II collagens at the N-terminal end of the triple helix (1996), Biochem. J., 331, 727-732.
[McQueney 1997] McQueney, M.S.; Amegadzie, B.Y.; D'Alessio, K.; Hanning, C.R.; McLaughlin, M.M.; McNulty, D.; Carr, S.A.; Ijames, C.; Kurdyla, J.; Jones, C.S. Autocatalytic activation of human cathepsin K (1997), J. Biol. Chem., 272, 13955-13960.
[Brömme 1996b] Brömme, D.; Okamoto, K.; Wang, B.B.; Biroc, S. Human cathepsin O2, a matrix protein-degrading cysteine protease expressed in osteoclasts (1996), J. Biol. Chem., 271, 2126-2132.
[Drake 1996] Drake, F.H.; Dodds, R.A.; James, I.E.; Connor, J.R.; Debouck, C.; Richardson, S.; Lee-Rykaczewski, E.; Coleman, L.; Rieman, D.; Barthlow, R.; Hastings, G.; Gowen, M. Cathepsin K, but no cathepsins B, L, or S, is abundantly expressed in human osteoclasts (1996), J. Biol. Chem., 271, 12511-12516.
[Thomson 1997] Thomson, S.K.; Halbert, S.M.; Bossard, M.J.; Tomaszek, T.A.; Levy, M.A.; Zhao, B.; Smith, W.W.; Abdel- Meguid, S.S.; Janson, C.A.; D'Alessio, K.J.; McQueney, M.S.; Amegadzie, B.Y.; Hanning, C.R.; DesJarlais, R.L.; Briand, J.; Sakkar, S.K.; Huddleston, M.J.; Ijames, C.F.; Carr, S.A; Garnes, K.T.; Shu, A.; Heys, J.R.; Bradbeer, J.; Zembryki, D.; Lee-Rykyczewski, L.; James, I.E.; Lark, M.W.; Drake, F.H.; Gowen, M.; Gleason, J.G.; Veber, D.F. Design of potent and selective human cathepsin K inhibitors that span the active site (1997), Proc. Natl. Acad. Sci. USA, 94, 1429-1454.
[Brömme 1995] Brömme, D.; Okamoto, K. Human cathepsin O2, a novel cystein protease highly expressed in osteoclastomas and ovary. Molecular cloning, sequencing and tissue distribution (1995), Biol. Chem. Hoppe-Seyler, 376, 379-384.
[Marquis 2001a] Marquis, R.W.; Ru, Y.; LoCastro, S.M.; Zeng, J.; et al. Azepanone-based Inhibitors of human and rat cathepsin K (2001), J. Med. Chem., 44, 1380-1395.
[Robichaud 2003] Robichaud, J.; Oballa, R.; Prasit, P.; Falgueyret, J.P.; Percival, M.D.; Wesolowski, G.; Rodan, S.B.; Kimmel, D.; Johnson, C.; Bryant, C.; Venkatraman, S.; Setti, E.; Mendonca, R.; Palmer, J.T. A novel class of nonpeptidic biaryl inhibitors of human cathepsin K (2003), J. Med. Chem., 46, 3709-3727.
[Guay 2000] Guay, J.; Falgueyret, J.P.; Ducret, A.; Percival, M.D.; Mancini, J.A. Potency and selectivity of inhibition of cathepsin K, L and S by their respective propeptides (2000), Eur. J. Biochem., 267, 6311-6318.
[Falgueyret 2001] Falgueyret, J.P.; Oballa, R.M.; Okamoto, O.; Wesolowski, G.; Aubin, Y.; Rydzewski, R.M.; Prasit, P.; Riendeau, D.; Rodan, S.B.; Percival, M.D. Novel, nonpeptidic cyanamides as potent and reversible inhibitors of human cathepsins K and L (2001), J. Med. Chem., 44, 94-104.
[Billington 2000] Billington, C.J.; Mason, P.; Magny, M.C.; Mort, J.S. The slow-binding inhibition of cathepsin K by its propeptide (2000), Biochem. Biophys. Res. Commun., 276, 924-929.
[Bossard 1999] Bossard, M.J.; Tomaszek, T.A.; Levy, M.A.; Ijames, C.F.; Huddleston, M.J.; Briand, J.; Thompson, S.; Halpert, S.; Veber, D.F.; Carr, S.A.; Meek, T.D.; Tew, D.G. Mechanism of inhibition of cathepsin K by potent, selective 1,5-Diacylcarbohydrazides: A new class of mechanism-based inhibitors of thiol proteases (1999), Biochemistry, 38, 15893-15902.
[Wang 2002] Wang, D.; Pechar, M.; Li, W.; Kopeckova, P.; Bromme, D.; Kopecek, J. Inhibition of cathepsin K with lysosomotropic macromolecular inhibitors (2002), Biochemistry, 41, 8849-8859.
[McGrath 2003] McGrath, M.E.; Sprengeler, P.A.; Hill, C.M.; Martichonok, V.; Cheung, H.; Somoza, J.R.; Palmer, J.T.; Janc, J.W. Peptide ketobenzoxazole inhibitors bound to cathepsin K (2003), Biochemistry, 42, 15018-15028.
[Marquis 2001b] Marquis, R.W.; Ru, Y.; Zeng, J.; Trout, R.E.; LoCastro, S.M.; Gribble, A.D.; Witherington, J.; Fenwick, A.E.; Garnier, B.; Tomaszek, T.; Tew, D.; Hemling, M.E.; Quinn, C.J.; Smith, W.W.; Zhao, B.; McQueney, M.S.; Janson, C.A.; D'Alessio, K.; Veber, D.F. Cyclic ketone inhibitors of the cysteine protease cathepsin K (2001), J. Med. Chem., 44, 725-736.
[Altmann 2002] Altmann, E.; Renaud, J.; Green, J.; Farley, D.; Cutting, B.; Jahnke, W. Arylaminoethyl amides as novel non-covalent cathepsin K inhibitors (2002), J. Med. Chem., 45, 2352-2354.
[Tavares 2004] Tavares, F.X.; Boncek, V.; Deaton, D.N.; Hassell, A.M.; Long, S.T.; Miller, A.B.; Payne, A.A.; Miller, L.R.; Shewchuk, L.M.; Wells-Knecht, K.; Willard, D.H., Jr.; Wright, L.L.; Zhou, H.Q. Design of potent, selective, and orally bioavailable inhibitors of cysteine protease cathepsin k (2004), J. Med. Chem., 47, 588-599.
[Hwang 2002] Hwang, H.S.; Chung, H.S. Preparation of active recombinant cathepsin K expressed in bacteria as inclusion body (2002), Protein Expr. Purif., 25, 541-546.
[Rapa 2006] Rapa, I.; Volante, M.; Cappia, S.; Rosas, R.; Scagliotti, G.V.; Papotti, M. Cathepsin K is selectively expressed in the stroma of lung adenocarcinoma but not in bronchioloalveolar carcinoma. A useful marker of invasive growth (2006), Am. J. Clin. Pathol., 125, 847-854.
[Buehling 2004] Buehling, F.; Roecken, C.; Brasch, F.; Hartig, R.; Yasuda, Y.; Saftig, P.; Broemme, D.; Welte, T. Pivotal role of cathepsin K in lung fibrosis (2004), Am. J. Pathol., 164, 2203-2216.
[Lindeman 2004] Lindeman, J.H.; Hanemaaijer, R.; Mulder, A.; Dijkstra, P.D.; Szuhai, K.; Bromme, D.; Verheijen, J.H.; Hogendoorn, P.C. Cathepsin K is the principal protease in giant cell tumor of bone (2004), Am. J. Pathol., 165, 593-600.
[Altmann 2006] Altmann, E.; Aichholz, R.; Betschart, C.; Buhl, T.; Green, J.; Lattmann, R.; Missbach, M. Dipeptide nitrile inhibitors of cathepsin K (2006), Bioorg. Med. Chem. Lett., 16, 2549-2554.
[Mandelin 2006] Mandelin, J.; Hukkanen, M.; Li, T.F.; Korhonen, M.; Liljestroem, M.; Sillat, T.; Hanemaaijer, R.; Salo, J.; Santavirta, S.; Konttinen, Y.T. Human osteoblasts produce cathepsin K (2006), Bone, 38, 769-777.
[Troen 2004] Troen, B.R. The role of cathepsin K in normal bone resorption (2004), Drug News Perspect., 17, 19-28.
[Ljusberg 2005] Ljusberg, J.; Wang, Y.; Lang, P.; Norgard, M.; Dodds, R.; Hultenby, K.; Ek-Rylander, B.; Andersson, G. Proteolytic excision of a repressive loop domain in tartrate-resistant acid phosphatase by cathepsin K in osteoclasts (2005), J. Biol. Chem., 280, 28370-28381.
[Giraudeau 2004] Giraudeau, F.S.; McGinnis, R.E.; Gray, I.C.; OBrien, E.J.; Doncaster, K.E.; Spurr, N.K.; Ralston, S.H.; Reid, D.M.; Wood, J. Characterization of common genetic variants in cathepsin K and testing for association with bone mineral density in a large cohort of perimenopausal women from Scotland (2004), J. Bone Miner. Res., 19, 31-41.
[Xiao 2006] Xiao, Y.; Junfeng, H.; Tianhong, L.; Lu, W.; Shulin, C.; Yu, Z.; Xiaohua, L.; Weixia, J.; Sheng, Z.; Yanyun, G.; Guo, L.; Min, L. Cathepsin K in adipocyte differentiation and its potential role of the pathogenesis of obesity (2006), J. Clin. Endocrinol. Metab., 91, 4520-4527.
[Holzer 2005] Holzer, G.; Noske, H.; Lang, T.; Holzer, L.; Willinger, U. Soluble cathepsin K: a novel marker for the prediction of nontraumatic fractures? (2005), J. Lab. Clin. Med., 146, 13-17.
[Palmer 2005] Palmer, J.T.; Bryant, C.; Wang, D.X.; Davis, D.E.; Setti, E.L.; Rydzewski, R.M.; Venkatraman, S.; Tian, Z.Q.; Burrill, L.C.; Mendonca, R.V.; Springman, E.; McCarter, J.; Chung, T.; Cheung, H.; Janc, J.W.; McGrath, M.; Somoza, J.R.; Enriquez, P.; Yu, Z.W.; Strickley, R.M.; Liu, L.; Venuti, M.C.; Percival, M.D.; et al Design and synthesis of tri-ring P3 benzamide-containing aminonitriles as potent, selective, orally effective inhibitors of cathepsin K (2005), J. Med. Chem., 48, 7520-7534.
[Yamashita 2004] Yamashita, D.S.; Xie, R.; Lin, H.; Wang, B.; Shi, S.D.; Quinn, C.J.; Hemling, M.E.; Hissong, C.; Tomaszek, T.A.; Veber, D.F. Benzodioxocin-3-ones and N-acyl-3-amino-3-buten-2-ones: novel classes of cathepsin K cysteine protease inhibitors (2004), J. Pept. Res., 63, 265-269.
[van den Brule 2005] van den Brule, S.; Misson, P.; Buehling, F.; Lison, D.; Huaux, F. Overexpression of cathepsin K during silica-induced lung fibrosis and control by TGF-beta (2005), Respir. Res., 6, 84.
[Lecaille 2007] Lecaille, F.; Vandier, C.; Godat, E.; Herve-Grepinet, V.; Broemme, D.; Lalmanach, G. Modulation of hypotensive effects of kinins by cathepsin K (2007), Arch. Biochem. Biophys., 459, 129-136.
[Lecaille 2008] Lecaille, F.; Broemme, D.; Lalmanach, G. Biochemical properties and regulation of cathepsin K activity (2008), Biochimie, 90, 208-226.
[Jaffer 2007] Jaffer, F.A.; Kim, D.E.; Quinti, L.; Tung, C.H.; Aikawa, E.; Pande, A.N.; Kohler, R.H.; Shi, G.P.; Libby, P.; Weissleder, R. Optical visualization of cathepsin K activity in atherosclerosis with a novel, protease-activatable fluorescence sensor (2007), Circulation, 115, 2292-2298.
[Ruenger 2007] Ruenger, T.M.; Quintanilla-Dieck, M.J.; Bhawan, J. Role of cathepsin K in the turnover of the dermal extracellular matrix during scar formation (2007), J. Invest. Dermatol., 127, 293-297.
[Quintanilla-Dieck 2008] Quintanilla-Dieck, M.J.; Codriansky, K.; Keady, M.; Bhawan, J.; Ruenger, T.M. Cathepsin K in Melanoma Invasion (2008), J. Invest. Dermatol., 128, 2281-2288.
[Shinozuka 2006] Shinozuka, T.; Shimada, K.; Matsui, S.; Yamane, T.; Ama, M.; Fukuda, T.; Taki, M.; Naito, S. 4-Aminophenoxyacetic acids as a novel class of reversible cathepsin K inhibitors (2006), Bioorg. Med. Chem. Lett., 16, 1502-1505.
[Palmer 2006] Palmer, J.T.; Hirschbein, B.L.; Cheung, H.; McCarter, J.; Janc, J.W.; Yu, Z.W.; Wesolowski, G. Keto-1,3,4-oxadiazoles as cathepsin K inhibitors (2006), Bioorg. Med. Chem. Lett., 16, 2909-2914.
[Setti 2006] Setti, E.L.; Venkatraman, S.; Palmer, J.T.; Xie, X.; Cheung, H.; Yu, W.; Wesolowski, G.; Robichaud, J. Design and synthesis of tetracyclic nonpeptidic biaryl nitrile inhibitors of cathepsin K (2006), Bioorg. Med. Chem. Lett., 16, 4296-4299.
[Adkison 2006] Adkison, K.K.; Barrett, D.G.; Deaton, D.N.; Gampe, R.T.; Hassell, A.M.; Long, S.T.; McFadyen, R.B.; Miller, A.B.; Miller, L.R.; Payne, J.A.; Shewchuk, L.M.; Wells-Knecht, K.J.; Willard, D.H.; Wright, L.L. Semicarbazone-based inhibitors of cathepsin K, are they prodrugs for aldehyde inhibitors? (2006), Bioorg. Med. Chem. Lett., 16, 978-983.
[Barrett 2007] Barrett, D.G.; Catalano, J.G.; Deaton, D.N.; Long, S.T.; McFadyen, R.B.; Miller, A.B.; Miller, L.R.; Samano, V.; Tavares, F.X.; Wells-Knecht, K.J.; Wright, L.L.; Zhou, H.Q. Acyclic, orally bioavailable ketone-based cathepsin K inhibitors (2007), Bioorg. Med. Chem. Lett., 17, 22-27.
[Robichaud 2007] Robichaud, J.; Bayly, C.I.; Black, W.C.; Desmarais, S.; Leger, S.; Masse, F.; McKay, D.J.; Oballa, R.M.; Paquet, J.; Percival, M.D.; Truchon, J.F.; Wesolowski, G.; Crane, S.N. Beta-substituted cyclohexanecarboxamide cathepsin K inhibitors: modification of the 1,2-disubstituted aromatic core (2007), Bioorg. Med. Chem. Lett., 17, 3146-3151.
[Leger 2007] Leger, S.; Bayly, C.I.; Black, W.C.; Desmarais, S.; Falgueyret, J.P.; Masse, F.; Percival, M.D.; Truchon, J.F. Primary amides as selective inhibitors of cathepsin K (2007), Bioorg. Med. Chem. Lett., 17, 4328-4332.
[Altmann 2007] Altmann, E.; Aichholz, R.; Betschart, C.; Buhl, T.; Green, J.; Irie, O.; Teno, N.; Lattmann, R.; Tintelnot-Blomley, M.; Missbach, M. 2-Cyano-pyrimidines: a new chemotype for inhibitors of the cysteine protease cathepsin K (2007), J. Med. Chem., 50, 591-594.
[Dejica 2008] Dejica, V.M.; Mort, J.S.; Laverty, S.; Percival, M.D.; Antoniou, J.; Zukor, D.J.; Poole, A.R. Cleavage of type II collagen by cathepsin K in human osteoarthritic cartilage (2008), Am. J. Pathol., 173, 161-169.
[Neidhart 2008] Neidhart, M.; Baraliakos, X.; Seemayer, C.; Zelder, C.; Gay, R.E.; Michel, B.A.; Boehm, H.; Gay, S.; Braun, J. Expression of cathepsin K and MMP-1 indicate persistent osteodestruktive activity in longstanding ankylosing spondylitis (2008), Ann. Rheum. Dis., 68, 1334-1339.
[Yang 2008] Yang, M.; Sun, J.; Zhang, T.; Liu, J.; Zhang, J.; Shi, M.A.; Darakhshan, F.; Guerre-Millo, M.; Clement, K.; Gelb, B.D.; Dolgnov, G.; Shi, G.P. Deficiency and inhibition of cathepsin K reduce body weight gain and increase glucose metabolism in mice (2008), Arterioscler. Thromb. Vasc. Biol., 28, 2202-2208.
[Zhao 2009] Zhao, Q.; Jia, Y.; Xiao, Y. Cathepsin K: a therapeutic target for bone diseases (2009), Biochem. Biophys. Res. Commun., 380, 721-723.
[Teno 2008a] Teno, N.; Irie, O.; Miyake, T.; Gohda, K.; Horiuchi, M.; Tada, S.; Nonomura, K.; Kometani, M.; Iwasaki, G.; Betschart, C. New chemotypes for cathepsin K inhibitors (2008), Bioorg. Med. Chem. Lett., 18, 2599-2603.
[Irie 2008a] Irie, O.; Ehara, T.; Iwasaki, A.; Yokokawa, F.; Sakaki, J.; Hirao, H.; Kanazawa, T.; Teno, N.; Horiuchi, M.; Umemura, I.; Gunji, H.; Masuya, K.; Hitomi, Y.; Iwasaki, G.; Nonomura, K.; Tanabe, K.; Fukaya, H.; Kosaka, T.; Snell, C.R.; Hallett, A. Discovery of selective and nonpeptidic cathepsin S inhibitors (2008), Bioorg. Med. Chem. Lett., 18, 3959-3962.
[Kim 2008a] Kim, S.H.; Jhon, D.J.; Song, J.H.; No, J.S.; Kang, N.S. Effect of novel N-cyano-tetrahydro-pyridazine compounds, a class of cathepsin K inhibitors, on the bone resorptive activity of mature osteoclasts (2008), Bioorg. Med. Chem. Lett., 18, 3988-3991.
[Irie 2008b] Irie, O.; Yokokawa, F.; Ehara, T.; Iwasaki, A.; Iwaki, Y.; Hitomi, Y.; Konishi, K.; Kishida, M.; Toyao, A.; Masuya, K.; Gunji, H.; Sakaki, J.; Iwasaki, G.; Hirao, H.; Kanazawa, T.; Tanabe, K.; Kosaka, T.; Hart, T.W.; Hallett, A. 4-Amino-2-cyanopyrimidines: novel scaffold for nonpeptidic cathepsin S inhibitors (2008), Bioorg. Med. Chem. Lett., 18, 4642-4646.
[Gauthier 2008] Gauthier, J.Y.; Chauret, N.; Cromlish, W.; Desmarais, S.; Duong, l.e..T.; Falgueyret, J.P.; Kimmel, D.B.; Lamontagne, S.; Leger, S.; LeRiche, T.; Li, C.S.; Masse, F.; McKay, D.J.; Nicoll-Griffith, D.A.; Oballa, R.M.; Palmer, J.T.; Percival, M.D.; Riendeau, D.; Robichaud, J.; Rodan, G.A.; Rodan, S.B.; Seto, C. The discovery of odanacatib (MK-0822), a selective inhibitor of cathepsin K (2008), Bioorg. Med. Chem. Lett., 18, 923-928.
[Morley 2009] Morley, A.D.; Kenny, P.W.; Burton, B.; Heald, R.A.; Macfaul, P.A.; Mullett, J.; Page, K.; Porres, S.S.; Ribeiro, L.R.; Smith, P.; Ward, S.; Wilkinson, T.J. 5-Aminopyrimidin-2-ylnitriles as cathepsin K inhibitors (2009), Bioorg. Med. Chem. Lett., 19, 1658-1661.
[Boyd 2009] Boyd, M.J.; Crane, S.N.; Robichaud, J.; Scheigetz, J.; Black, W.C.; Chauret, N.; Wang, Q.; Masse, F.; Oballa, R.M. Investigation of ketone warheads as alternatives to the nitrile for preparation of potent and selective cathepsin K inhibitors (2009), Bioorg. Med. Chem. Lett., 19, 675-679.
[Ayesa 2009] Ayesa, S.; Lindquist, C.; Agback, T.; Benkestock, K.; Classon, B.; Henderson, I.; Hewitt, E.; Jansson, K.; Kallin, A.; Sheppard, D.; Samuelsson, B. Solid-phase parallel synthesis and SAR of 4-amidofuran-3-one inhibitors of cathepsin S: effect of sulfonamides P3 substituents on potency and selectivity (2009), Bioorg. Med. Chem., 17, 1307-1324.
[Kozloff 2009] Kozloff, K.M.; Quinti, L.; Patntirapong, S.; Hauschka, P.V.; Tung, C.H.; Weissleder, R.; Mahmood, U. Non-invasive optical detection of cathepsin K-mediated fluorescence reveals osteoclast activity in vitro and in vivo (2009), Bone, 44, 190-198.
[Ravikumar 2008] Ravikumar, M.; Pavan, S.; Bairy, S.; Pramod, A.B.; Sumakanth, M.; Kishore, M.; Sumithra, T. Virtual screening of cathepsin K inhibitors using docking and pharmacophore models (2008), Chem. Biol. Drug Des., 72, 79-90.
[Kleer 2008] Kleer, C.G.; Bloushtain-Qimron, N.; Chen, Y.H.; Carrasco, D.; Hu, M.; Yao, J.; Kraeft, S.K.; Collins, L.C.; Sabel, M.S.; Argani, P.; Gelman, R.; Schnitt, S.J.; Krop, I.E.; Polyak, K. Epithelial and stromal cathepsin K and CXCL14 expression in breast tumor progression (2008), Clin. Cancer Res., 14, 5357-5367.
[Svelander 2009] Svelander, L.; Erlandsson-Harris, H.; Astner, L.; Grabowska, U.; Klareskog, L.; Lindstrom, E.; Hewitt, E. Inhibition of cathepsin K reduces bone erosion, cartilage degradation and inflammation evoked by collagen-induced arthritis in mice (2009), Eur. J. Pharmacol., 613, 155-162.
[Tada 2008] Tada, S.; Tsutsumi, K.; Ishihara, H.; Suzuki, K.; Gohda, K.; Teno, N. Species differences between human and rat in the substrate specificity of cathepsin K (2008), J. Biochem., 144, 499-506.
[Wilson 2009] Wilson, S.R.; Peters, C.; Saftig, P.; Broemme, D. Cathepsin K activity-dependent regulation of osteoclast actin ring formation and bone resorption (2009), J. Biol. Chem., 284, 2584-2592.
[Li 2009a] Li, H.Y.; Ma, H.W.; Wang, H.Q.; Ma, W.H. Molecular analysis of a novel cathepsin K gene mutation in a Chinese child with pycnodysostosis (2009), J. Int. Med. Res., 37, 264-269.
[Teno 2008b] Teno, N.; Masuya, K.; Ehara, T.; Kosaka, T.; Miyake, T.; Irie, O.; Hitomi, Y.; Matsuura, N.; Umemura, I.; Iwasaki, G.; Fukaya, H.; Toriyama, K.; Uchiyama, N.; Nonomura, K.; Sugiyama, I.; Kometani, M. Effect of cathepsin K inhibitors on bone resorption (2008), J. Med. Chem., 51, 5459-5462.
[Irie 2008c] Irie, O.; Kosaka, T.; Ehara, T.; Yokokawa, F.; Kanazawa, T.; Hirao, H.; Iwasaki, A.; Sakaki, J.; Teno, N.; Hitomi, Y.; Iwasaki, G.; Fukaya, H.; Nonomura, K.; Tanabe, K.; Koizumi, S.; Uchiyama, N.; Bevan, S.J.; Malcangio, M.; Gentry, C.; Fox, A.J.; Yaqoob, M.; Culshaw, A.J.; Allan Hallett, A.J. Discovery of orally bioavailable cathepsin S inhibitors for the reversal of neuropathic pain (2008), J. Med. Chem., 51, 5502-5505.
[Li 2008] Li, Z.; Kienetz, M.; Cherney, M.M.; James, M.N.; Broemme, D. The crystal and molecular structures of a cathepsin K:chondroitin sulfate complex (2008), J. Mol. Biol., 383, 78-91.
[O'Shea 2009] O'Shea, P.D.; Chen, C.Y.; Gauvreau, D.; Gosselin, F.; Hughes, G.; Nadeau, C.; Volante, R.P. A practical enantioselective synthesis of odanacatib, a potent Cathepsin K inhibitor, via triflate displacement of an alpha-trifluoromethylbenzyl triflate (2009), J. Org. Chem., 74, 1605-1610.
[Wendling 2008] Wendling, D.; Cedoz, J.P.; Racadot, E. Serum levels of MMP-3 and cathepsin K in patients with ankylosing spondylitis: effect of TNFalpha antagonist therapy (2008), Joint Bone Spine, 75, 559-562.
[Aydin 2009] Aydin, H.M.; Piskin, E. Cathepsin K/TRAP: Can they be used to induce osteogenesis? (2009), Med. Hypotheses, 72, 464-465.
[Park 2009] Park, Y.; Kong, J.Y.; Cho, H. A furanquinone from Paulownia tomentosa stem for a new cathepsin K inhibitor (2009), Phytother. Res., 23, 1485-1488.
[Mikosch 2008] Mikosch, P.; Kerschan-Schindl, K.; Woloszczuk, W.; Stettner, H.; Kudlacek, S.; Kresnik, E.; Gallowitsch, H.J.; Lind, P.; Pietschmann, P. High cathepsin K levels in men with differentiated thyroid cancer on suppressive L-thyroxine therapy (2008), Thyroid, 18, 27-33.
[Li 2010] Li, W.A.; Barry, Z.T.; Cohen, J.D.; Wilder, C.L.; Deeds, R.J.; Keegan, P.M.; Platt, M.O. Detection of femtomole quantities of mature cathepsin K with zymography (2010), Anal. Biochem., 401, 91-98.
[Garg 2009] Garg, G.; Pradeep, A.R.; Thorat, M.K. Effect of nonsurgical periodontal therapy on crevicular fluid levels of Cathepsin K in periodontitis (2009), Arch. Oral Biol., 54, 1046-1051.
[Desmarais 2009] Desmarais, S.; Masse, F.; Percival, M.D. Pharmacological inhibitors to identify roles of cathepsin K in cell-based studies: a comparison of available tools (2009), Biol. Chem., 390, 941-948.
[Rankovic 2010a] Rankovic, Z.; Cai, J.; Fradera, X.; Dempster, M.; Mistry, A.; Mitchell, A.; Long, C.; Hamilton, E.; King, A.; Boucharens, S.; Jamieson, C.; Gillespie, J.; Cumming, I.; Uitdehaag, J.; van Zeeland, M. Dioxo-triazines as a novel series of cathepsin K inhibitors (2010), Bioorg. Med. Chem. Lett., 20, 1488-1490.
[Rankovic 2010b] Rankovic, Z.; Cai, J.; Kerr, J.; Fradera, X.; Robinson, J.; Mistry, A.; Hamilton, E.; McGarry, G.; Andrews, F.; Caulfield, W.; Cumming, I.; Dempster, M.; Waller, J.; Scullion, P.; Martin, I.; Mitchell, A.; Long, C.; Baugh, M.; Westwood, P.; Kinghorn, E.; Bruin, J.; Hamilton, W.; Uitdehaag, J.; van Z, v.a.n..Z.e. Design and optimization of a series of novel 2-cyano-pyrimidines as cathepsin K inhibitors (2010), Bioorg. Med. Chem. Lett., 20, 1524-1527.
[Isabel 2010] Isabel, E.; Bateman, K.P.; Chauret, N.; Cromlish, W.; Desmarais, S.; Duong, l.e..T.; Falgueyret, J.P.; Gauthier, J.Y.; Lamontagne, S.; Lau, C.K.; Leger, S.; LeRiche, T.; Levesque, J.F.; Li, C.S.; Masse, F.; McKay, D.J.; Mellon, C.; Nicoll-Griffith, D.A.; Oballa, R.M.; Percival, M.D.; Riendeau, D.; Robichaud, The discovery of MK-0674, an orally bioavailable cathepsin K inhibitor (2010), Bioorg. Med. Chem. Lett., 20, 887-892.
[Li 2009b] Li, J.; Petrassi, H.; Tumanut, C.; Masick, B.; Trussell, C.; Harris, J. Substrate optimization for monitoring cathepsin C activity in live cells (2009), Bioorg. Med. Chem., 17, 1064-1070.
[Barascuk 2010] Barascuk, N.; Skjot-Arkil, H.; Register, T.C.; Larsen, L.; Byrjalsen, I.; Christiansen, C.; Karsdal, M.A. Human macrophage foam cells degrade atherosclerotic plaques through cathepsin K mediated processes (2010), BMC Cardiovasc. Disord., 10, 19.
[Fuller 2010] Fuller, K.; Lindstrom, E.; Edlund, M.; Henderson, I.; Grabowska, U.; Szewczyk, K.A.; Moss, R.; Samuelsson, B.; Chambers, T.J. The resorptive apparatus of osteoclasts supports lysosomotropism and increases potency of basic versus non-basic inhibitors of cathepsin K (2010), Bone, 46, 1400-1407.
[Stoch 2009] Stoch, S.A.; Zajic, S.; Stone, J.; Miller, D.L.; Van Dyck, K.; Gutierrez, M.J.; De Decker, M.; Liu, L.; Liu, Q.; Scott, B.B.; Panebianco, D.; Jin, B.; Duong, L.T.; Gottesdiener, K.; Wagner, J.A. Effect of the cathepsin K inhibitor odanacatib on bone resorption biomarkers in healthy postmenopausal women: two double-blind, randomized, placebo-controlled phase I studies (2009), Clin. Pharmacol. Ther., 86, 175-182.
[Kometani 2010] Kometani, M.; Nonomura, K.; Tomoo, T.; Niwa, S. Hurdles in the drug discovery of cathepsin K inhibitors (2010), Curr. Top. Med. Chem., 10, 733-744.
[Black 2010] Black, W.C. Peptidomimetic inhibitors of cathepsin K (2010), Curr. Top. Med. Chem., 10, 745-751.
[Teno 2010] Teno, N.; Masuya, K. Orally bioavailable cathepsin K inhibitors with pyrrolopyrimidine scaffold (2010), Curr. Top. Med. Chem., 10, 752-766.
[Pan 2010] Pan, X.; Tan, N.; Zeng, G.; Huang, H.; Yan, H. 3D QSAR studies on ketoamides of human cathepsin K inhibitors based on two different alignment methods (2010), Eur. J. Med. Chem., 45, 667-681.
[Quintanilla-Dieck 2009] Quintanilla-Dieck, M.J.; Codriansky, K.; Keady, M.; Bhawan, J.; Ruenger, T.M. Expression and regulation of cathepsin K in skin fibroblasts (2009), Exp. Dermatol., 18, 596-602.
[Golovatch 2009] Golovatch, P.; Mercer, B.A.; Lemaitre, V.; Wallace, A.; Foronjy, R.F.; D'Armiento, J. Role for cathepsin K in emphysema in smoke-exposed guinea pigs (2009), Exp. Lung Res., 35, 631-645.
[Broemme 2009] Broemme, D.; Lecaille, F. Cathepsin K inhibitors for osteoporosis and potential off-target effects (2009), Expert Opin. Investig. Drugs, 18, 585-600.
[Naumnik 2009] Naumnik, W.; Niklinska, W.; Ossolinska, M.; Chyczewska, E. Serum cathepsin K and cystatin C concentration in patients with advanced non-small-cell lung cancer during chemotherapy (2009), Folia Histochem. Cytobiol., 47, 207-213.
[Podgorski 2009] Podgorski, I. Future of anticathepsin K drugs: dual therapy for skeletal disease and atherosclerosis? (2009), Future Med. Chem., 1, 21-34.
[Lewiecki 2009] Lewiecki, E.M. Odanacatib, a cathepsin K inhibitor for the treatment of osteoporosis and other skeletal disorders associated with excessive bone remodeling (2009), IDrugs, 12, 799-809.
[Yan 2011] Yan, X.; Takahara, M.; Xie, L.; Oda, Y.; Nakahara, T.; Uchi, H.; Takeuchi, S.; Tu, Y.; Moroi, Y.; Furue, M. Stromal expression of cathepsin K in squamous cell carcinoma (2011), J. Eur. Acad. Dermatol. Venereol., 25, 362-365.
[Khan 2010] Khan, B.; Ahmed, Z.; Ahmad, W. A novel missense mutation in cathepsin K (CTSK) gene in a consanguineous Pakistani family with pycnodysostosis (2010), J. Investig. Med., 58, 720-724.
[Munoz-Torres 2009] Munoz-Torres, M.; Reyes-Garcia, R.; Mezquita-Raya, P.; Fernandez-Garcia, D.; Alonso, G.; Luna, J.d.e..D.; Ruiz-Requena, M.E.; Escobar-Jimenez, F. Serum cathepsin K as a marker of bone metabolism in postmenopausal women treated with alendronate (2009), Maturitas, 64, 188-192.
[Chappard 2009] Chappard, D.; Libouban, H.; Mindeholm, L.; Basle, M.F.; Legrand, E.; Audran, M. The cathepsin K inhibitor AAE581 induces morphological changes in osteoclasts of treated patients (2009), Microsc. Res. Tech., 73, 726-732.
[Lendeckel 2009] Lendeckel, U.; Kaehne, T.; Ten Have, S.; Bukowska, A.; Wolke, C.; Bogerts, B.; Keilhoff, G.; Bernstein, H.G. Cathepsin K generates enkephalin from beta-endorphin: a new mechanism with possible relevance for schizophrenia (2009), Neurochem. Int., 54, 410-417.
[Codriansky 2009] Codriansky, K.A.; Quintanilla-Dieck, M.J.; Gan, S.; Keady, M.; Bhawan, J.; Ruenger, T.M. Intracellular degradation of elastin by cathepsin K in skin fibroblasts--a possible role in photoaging (2009), Photochem. Photobiol., 85, 1356-1363.
[Wilder 2011] Wilder, C.L.; Park, K.Y.; Keegan, P.M.; Platt, M.O. Manipulating substrate and pH in zymography protocols selectively distinguishes cathepsins K, L, S, and V activity in cells and tissues (2011), Arch. Biochem. Biophys., 516, 52-57.
[Novinec 2010] Novinec, M.; Kovacic, L.; Lenarcic, B.; Baici, A. Conformational flexibility and allosteric regulation of cathepsin K (2010), Biochem. J., 429, 379-389.
[Cherney 2011] Cherney, M.M.; Lecaille, F.; Kienitz, M.; Nallaseth, F.S.; Li, Z.; James, M.N.; Broemme, D. Structure-activity analysis of cathepsin K/chondroitin 4-sulfate interactions (2011), J. Biol. Chem., 286, 8988-8998.
[Sharma 2015] Sharma, V.; Panwar, P.; O'Donoghue, A.J.; Cui, H.; Guido, R.V.; Craik, C.S.; Broemme, D. Structural requirements for the collagenase and elastase activity of cathepsin K and its selective inhibition by an exosite inhibitor (2015), Biochem. J., 465, 163-173.
[Borel 2012] Borel, O.; Gineyts, E.; Bertholon, C.; Garnero, P. Cathepsin K preferentially solubilizes matured bone matrix (2012), Calcif. Tissue Int., 91, 32-39.
[Novinec 2014a] Novinec, M.; Korenc, M.; Caflisch, A.; Ranganathan, R.; Lenarcic, B.; Baici, A. A novel allosteric mechanism in the cysteine peptidase cathepsin K discovered by computational methods (2014), Nat. Commun., 5, 3287.
[Bitu 2013] Bitu, C.C.; Kauppila, J.H.; Bufalino, A.; Nurmenniemi, S.; Teppo, S.; Keinaenen, M.; Vilen, S.T.; Lehenkari, P.; Nyberg, P.; Coletta, R.D.; Salo, T. Cathepsin K is present in invasive oral tongue squamous cell carcinoma in vivo and in vitro (2013), PLoS ONE, 8, e70925.
[Novinec 2014b] Novinec, M.; Lenarcic, B.; Baici, A. Probing the activity modification space of the cysteine peptidase cathepsin K with novel allosteric modifiers (2014), PLoS ONE, 9, e106642.
[Roy 2012] Roy, S.; Dattagupta, J.; Biswas, S. Expression of recombinant human cathepsin K is enhanced by codon optimization (2012), Process Biochem., 47, 1944-1947.
[Law 2019] Law, S.; Du, X.; Panwar, P.; Honson, N.S.; Pfeifer, T.; Roberge, M.; Broemme, D. Identification of substrate-specific inhibitors of cathepsin K through high-throughput screening (2019), Biochem. J., 476, 499-512 .
[Hira 2017] Hira, V.V.; Verbovsek, U.; Breznik, B.; Srdic, M.; Novinec, M.; Kakar, H.; Wormer, J.; der Swaan, B.V.; Lenarcic, B.; Juliano, L.; Mehta, S.; Van Noorden, C.J.; Lah, T.T. Cathepsin K cleavage of SDF-1alpha inhibits its chemotactic activity towards glioblastoma stem-like cells (2017), Biochim. Biophys. Acta Mol. Cell Res., 1864, 594-603 .
[Keegan 2016] Keegan, P.M.; Anbazhakan, S.; Kang, B.; Pace, B.S.; Platt, M.O. Biomechanical and biochemical regulation of cathepsin K expression in endothelial cells converge at AP-1 and NF-kappaB (2016), Biol. Chem., 397, 459-468 .
[Petek 2019] Petek, N.; Stefane, B.; Novinec, M.; Svete, J. Synthesis and biological evaluation of 7-(aminoalkyl)pyrazolo[1,5-a]pyrimidine derivatives as cathepsin K inhibitors (2019), Bioorg. Chem., 84, 226-238 .
[Kruglyak 2017] Kruglyak, N.; Williams, D.E.; Chen, H.; Law, S.; Kaleta, J.; Villanueva, I.; Davies, J.E.; Andersen, R.J.; Broemme, D. Leupeptazin, a highly modified tripeptide isolated from cultures of a Streptomyces sp. inhibits cathepsin K (2017), Bioorg. Med. Chem. Lett., 27, 1397-1400 .
[Christensen 2015] Christensen, J.; Shastri, V.P. Matrix-metalloproteinase-9 is cleaved and activated by cathepsin K (2015), BMC Res. Notes, 8, 322 .
[Gu 2019] Gu, X.; Peng, Y.; Zhao, Y.; Liang, X.; Tang, Y.; Liu, J. A novel derivative of artemisinin inhibits cell proliferation and metastasis via down-regulation of cathepsin K in breast cancer (2019), Eur. J. Pharmacol., 858, 172382 .
[Qiu 2016] Qiu, Z.C.; Dong, X.L.; Dai, Y.; Xiao, G.K.; Wang, X.L.; Wong, K.C.; Wong, M.S.; Yao, X.S. Discovery of a new class of cathepsin K inhibitors in Rhizoma Drynariae as potential candidates for the treatment of osteoporosis (2016), Int. J. Mol. Sci., 17, E2116 .
[Mons 2019] Mons, E.; Jansen, I.D.C.; Loboda, J.; van Doodewaerd, B.R.; Hermans, J.; Verdoes, M.; van Boeckel, C.A.A.; van Veelen, P.A.; Turk, B.; Turk, D.; Ovaa, H. The Alkyne moiety as a latent electrophile in irreversible covalent small molecule inhibitors of cathepsin K (2019), J. Am. Chem. Soc., 141, 3507-3514 .
[Lu 2018] Lu, J.; Wang, M.; Wang, Z.; Fu, Z.; Lu, A.; Zhang, G. Advances in the discovery of cathepsin K inhibitors on bone resorption (2018), J. Enzyme Inhib. Med. Chem., 33, 890-904 .